The Cleft Lip and Palate Transmembrane Protein 1 (Clptm1) Family (TC 8.A.125)
============================================================

Transporter Classification Database family. Class 8: Accessory Factors Involved in Transport; subclass 8.A: Auxiliary transport proteins. 5 transport systems.

8.A.125.1.1  Clptm1 of 669 aas and 9 - 11 TMSs. Plays a direct role in trafficking and activity of the GABAA receptor (TC 1.A.9.5.2) by binding to it (Ge et al. 2018)
  Example: Clptm1 of Homo sapiens
  Protein: CLPTM1 (O96005) - Putative lipid scramblase CLPTM1 - Homo sapiens (Human) - 8 TMS - Membrane / Multi-pass membrane protein

8.A.125.1.2  ClptM1-like protein of 745 aas and 9 - 11 TMSs.
  Example: Clptm1 of Plasmodium gonderi
  Protein: XP_028543667.1 - hypothetical protein, conserved - Plasmodium gonderi - 9 TMS

8.A.125.1.3  Clptm1 of 593 aas and 9 - 11 TMSs.
  Example: Clptm1 of Arabidopsis thaliana (Mouse-ear cress)
  Protein: AT5G23575 (Q8VZJ5) - AT5g08500/MAH20_6 - Arabidopsis thaliana (Mouse-ear cress) - 7 TMS

8.A.125.1.4  ClpM1 of 657 aas and ~ 9 TMSs.
  Example: ClpM1 of Neurospora crassa
  Protein: NCU06710 (Q1K6Y1) - ClpTM1 domain-containing protein - Neurospora crassa (strain ATCC 24698 / 74-OR23-1A / CBS 708.71 / DSM 1257 / FGSC 987) - 6 TMS

8.A.125.1.5  Cleft lip and palate transmembrane protein 1-like protein, Clptm1L, of 538 aas and possibly 7 TMSs in a 1 (N-terminal) + 3 + 3 TMS arrangement. It enhances cisplatin-mediated apoptosis, when overexpressed (Yamamoto et al. 2001). It is a lipid scramblase, required for efficient glycosylphosphatidylinositol biosynthesis (Wang et al. 2022). Scramblases translocate lipids across the lipid bilayer without consumption of ATP, thereby regulating lipid distributions in cellular membranes. Cytosol-to-lumen translocation across the endoplasmic reticulum (ER) membrane is a common process among lipid glycoconjugates involved in posttranslational protein modifications in eukaryotes. These translocations are thought to be mediated by specific ER-resident scramblases. Wang et al. 2022 showed that CLPTM1L, an integral membrane protein with seven or eight putative TMSs, is the major lipid scramblase involved in efficient glycosylphosphatidylinositol biosynthesis in the ER membrane. These results validate the long-standing hypothesis that lipid scramblases ensure the efficient translocations of lipid glycoconjugates across the ER membrane for protein glycosylation pathways.
  Example: CLPTM1L of Homo sapiens
  Substrates: glycosylphosphatidylinositol, lipid
  Protein: CLPTM1L (Q96KA5) - Lipid scramblase CLPTM1L - Homo sapiens (Human) - 7 TMS - Membrane / Multi-pass membrane protein